MNXR149886: D-tryptophan:oxygen 2,3-oxidoreductase (decyclizing)

Reaction: D-tryptophan + O2 = N-formyl-D-kynurenine
Mass and charge balanced.
EC numbers: 1.13.11.11 (tryptophan 2,3-dioxygenase); 1.13.11.52 (indoleamine 2,3-dioxygenase)

The same reaction in each source database:
- KEGG R07362 (D-tryptophan:oxygen 2,3-oxidoreductase (decyclizing)): D-Tryptophan + Oxygen <=> N-Formyl-D-kynurenine
- Rhea 14189: D-tryptophan + O2 = N-formyl-D-kynurenine
- SABIO-RK 8594: O2 + D-Tryptophan = N-Formyl-D-kynurenine
- ModelSEED rxn05090 (D-tryptophan:oxygen 2,3-oxidoreductase (decyclizing); R07362): O2 + D-Tryptophan = N-Formyl-D-kynurenine
